Possible Homo sapiens genes, matched automatically to the figure's text: EBF1, FLOT1, FLOT2, CRK, RHOQ, PRKAA1, PRKAA2, PRKAB1, PRKAB2, PRKAG1, PRKAG2, SOCS1, SOCS3, ACACB, FAS, SOCS4, HK2, PFKM, PFKP, FBP1, FBP2, AKT2, AKT3, PIK3R1, PIK3R3, PIK3R5, PIK3CA, PIK3CB, PIK3CD, GYS1, IRS1, INS, PDK1, PDK2, INSR, IRS2, IRS4, PPP1CA, PHKA1, PPP1CB, PPP1CC, PPP1R3C, PHKA2, PHKG1, PHKG2, PYGB, TSC2, TSC1, PRKAR1A, PRKAR2A, PRKACA, RHEB, BAD, MTOR, EIF4E, KRAS, GRB2, SHC4, SOS2, ARAF, RAF1, HRAS, ELK1
Possible Mus musculus genes, matched automatically to the figure's text: Ebf1, Flot1, Flot2, Crk, Rhoq, Prkaa1, Prkaa2, Prkab1, Prkab2, Prkag1, Prkag2, Socs1, Socs3, Acacb, Fas, Socs4, Hk2, Pfkm, Pfkp, Fbp1, Akt2, Akt3, Pik3r1, Pik3r3, Pik3r5, Pik3ca, Pik3cb, Pik3cd, Gys1, Irs1, Ins2, Pdk1, Pdk2, Insr, Irs2, Irs4, Ppp1ca, Phka1, Ppp1cb, Ppp1cc, Ppp1r3c, Phka2, Phkg1, Phkg2, Pygb, Lar, Tsc2, Tsc1, Prkar1a, Prkar2a, Prkaca, Rheb, Bad, Mtor, Eif4e, Kras, Nras, Grb2, Shc4, Sos2, Araf, Raf1, Hras, Elk1

Caption: Schematic of genes in the insulin signaling KEGG pathway that are directly or indirectly regulated by EBF1. Shown is a modified insulin signaling pathway depicting integrated results obtained from microarray/GSEA and EBF1-ChIP-seq. Genes that are positively regulated by EBF1 are shown in green, genes that are negatively regulated by EBF1 are shown in red, and genes that EBF1 binds to directly (as determined by ChIP-seq) are marked with a yellow oval Ebf1 symbol. The pie chart on the right depicts the number of genes falling into each of four possible categories (see “Discussion”).
Paper: Early B-cell Factor-1 (EBF1) Is a Key Regulator of Metabolic and Inflammatory Signaling Pathways in Mature Adipocytes. Michael J. Griffin, et al. J Biol Chem. 2013 Dec 13;288(50):35925-35939. PMC3861642, F9
Pathway figure: Genes in the insulin signaling KEGG pathway that are directly or indirectly regulated by EBF1
